Organism: Mycoplasmopsis pulmonis (strain UAB CTIP) (Mycoplasma pulmonis)

Sub-pathway: (S)-lactate from pyruvate
Step 1 of 1: L-lactate dehydrogenase, gene ldh (MYPU_7590), UniProt Q98PG4, EC 1.1.1.27
  (S)-lactate + NAD(+) = pyruvate + NADH + H(+) [RHEA:23444]
  Regulation: Allosterically activated by fructose 1,6-bisphosphate (FBP).
  Location: Cytoplasm
  Function: Catalyzes the conversion of lactate to pyruvate.
  Evidence for the pathway: by sequence model

Pathway: pyruvate fermentation to lactate (fermentation) in Mycoplasmopsis pulmonis (strain UAB CTIP) (Mycoplasma pulmonis).
